Expression of drosomycin by Relish ( Drosophila IMD pathway )

Organism: Drosophila melanogaster
Source: INOH (Pathway Commons 12) MI0016748

Evidence (PubMed): 12495727, 11812988

Steps (the source gives no order):

1. Translation
Template: mRNA (IGS_0000040)
Product: Drosomycin (Drs)
Compartment: cytosol
Evidence (PubMed): 12495727, 11812988

2. Binding
drosomycin [chromatin] + Rel68 dimer(Relish) [nucleus] → Rel:drosomycin [nucleus]
Where:
  drosomycin = complex of NF-kappaB binding sequence (IGS_0000010) (DNA), coding region (IGS_0000077) (DNA)
  Rel68 dimer(Relish) = complex of Rel68, Rel68
  Rel:drosomycin = complex of drosomycin, Rel68 dimer(Relish)
Evidence (PubMed): 12495727, 11812988

Participating genes (2): Drs, Rel
Homo sapiens genes: IGS_0000010, IGS_0000040, IGS_0000077